Organism: Bos taurus (Bovine)

Sub-pathway: sarcosine from betaine
Step 1 of 2: Betaine--homocysteine S-methyltransferase 1, gene BHMT, UniProt Q5I597, EC 2.1.1.5
  L-homocysteine + glycine betaine => N,N-dimethylglycine + L-methionine [RHEA:22336]
  Cofactors: Zn(2+)
  Location: Cytoplasm, cytosol. Nucleus
  Function: Involved in the regulation of homocysteine metabolism. Converts betaine and homocysteine to dimethylglycine and methionine, respectively. This reaction is also required for the irreversible oxidation of choline.

Pathway: betaine degradation (amine and polyamine degradation) in Bos taurus (Bovine).
